OptFlux repository model iAbaylyiV4: adenine and adenosine salvage III
Organism: Acinetobacter baylyi ADP1
1 reaction and 1 gene.
The model file names no subsystems; reactions are grouped by the subsystem or pathway that their identifiers have in BiGG, VMH, KEGG or MetaCyc, so a group may be only a fragment of its pathway.

reaction | equation | compartment | EC | gene rule | PMID
hypoxanthine phosphoribosyltransferase | prpp + hypoxanthine → pyrophosphate + imp | cytosol | - | hpt | -